Reaction: UDP (MNXM1102128) + beta-D-Gal-(1->4)-beta-D-GlcNAc-(1->3)-beta-D-Gal-(1->4)-D-Glc (MNXM1107692) + H(+) (MNXM1) = UDP-alpha-D-galactose (MNXM1104754) + 2-acetamido-2-deoxy-beta-D-glucopyranosyl-(1->3)-beta-D-galactopyranosyl-(1->4)-D-glucopyranose (MNXM1369509)
Mass and charge balanced.
Compounds:
- UDP (MNXM1102128; chebi:58223), C9H11N2O12P2, charge -3, SMILES O=C1C=CN([C@@H]2O[C@H](COP(=O)([O-])OP(=O)([O-])[O-])[C@@H](O)[C@H]2O)C(=O)N1
- beta-D-Gal-(1->4)-beta-D-GlcNAc-(1->3)-beta-D-Gal-(1->4)-D-Glc (MNXM1107692; chebi:60239), C26H45NO21, charge 0, SMILES CC(=O)N[C@H]1[C@H](O[C@H]2[C@@H](O)[C@@H](CO)O[C@@H](O[C@H]3[C@H](O)[C@@H](O)C(O)O[C@@H]3CO)[C@@H]2O)O[C@H](CO)[C@@H](O[C@@H]2O[C@H](CO)[C@H](O)[C@H](O)[C@H]2O)[C@@H]1O
- H(+) (MNXM1; mnx:PROTON), H, charge 1, SMILES [H+]
- UDP-alpha-D-galactose (MNXM1104754; chebi:66914), C15H22N2O17P2, charge -2, SMILES O=C1C=CN([C@@H]2O[C@H](COP(=O)([O-])OP(=O)([O-])O[C@H]3O[C@H](CO)[C@H](O)[C@H](O)[C@H]3O)[C@@H](O)[C@H]2O)C(=O)N1
- 2-acetamido-2-deoxy-beta-D-glucopyranosyl-(1->3)-beta-D-galactopyranosyl-(1->4)-D-glucopyranose (MNXM1369509; chebi:154925), C20H35NO16, charge 0, SMILES CC(=O)N[C@H]1[C@H](O[C@H]2[C@@H](O)[C@@H](CO)O[C@@H](O[C@H]3[C@H](O)[C@@H](O)C(O)O[C@@H]3CO)[C@@H]2O)O[C@H](CO)[C@@H](O)[C@@H]1O

The same reaction in each source database:
- MetaCyc: UDP-alpha-D-galactose + beta-D-GlcNAc-(1->3)-beta-D-Gal-(1->4)-D-Glc => lacto-N-neotetraose + UDP + H+

Names: neolactotriaosylceramide beta-1,4-galactosyltransferase
EC numbers: 2.4.1.275 (neolactotriaosylceramide beta-1,4-galactosyltransferase)
Source identifiers: MetaCyc RXN-23976
MetaNetX MNXR200440
